Curated chemical-gene interactions, Comparative Toxicogenomics Database
Organism: Meriones unguiculatus

The compound results in increased expression of protein:
- NAIP (PMID 15729293)

Compound: 3-((4-(4-chlorophenyl)piperazin-1-yl)methyl)-1H-pyrrolo(2,3-b)pyridine (MeSH C099630)
